ubiH, 2-octaprenyl-6-methoxyphenol hydroxylase, FAD/NAD(P)-binding (Escherichia coli K-12)
============================================================

Lipid-related gene in the LIPID MAPS Proteome Database (LMP007702). Gene ID 947388. UniProt P25534.

Synonyms: ECK2902; JW2875; acd; visB
Summary: visC, ubiH, ubiF and mhpA are paralogs. [More information is available at EcoGene: EG11324]. ubiH is thought to encode 2-octaprenyl-6-methoxyphenol hydroxylase, one of the aerobic hydroxylases in the ubiquinone biosynthesis pathway. [More information is available at EcoCyc: EG11324].
Cofactor: Name=FAD; Xref=ChEBI:CHEBI:57692; Evidence={ECO:0000250};
Disruption Phenotype: Cells lacking this gene are photosensitive and are not able to grow with a nonfermentable source of carbon. They also fail to produce ubiquinone, and accumulate 2- octaprenylphenol and 2-octaprenyl-6-methoxyphenol. {ECO:0000269 PubMed:1339425, ECO:0000269 PubMed:4572721}.
Function: Is likely an oxygenase that introduces the hydroxyl group at carbon four of 2-octaprenyl-6-methoxyphenol resulting in the formation of 2-octaprenyl-6-methoxy-1,4-benzoquinol. {ECO:0000269 PubMed:4572721}.
Pathway: Cofactor biosynthesis; ubiquinone biosynthesis.
Similarity: Belongs to the UbiH/COQ6 family. {ECO:0000305}.
KEGG pathways: Biosynthesis of secondary metabolites; Metabolic pathways; Ubiquinone and other terpenoid-quinone biosynthesis; Ubiquinone biosynthesis, prokaryotes, chorismate => ubiquinone
BioCyc pathways: superpathway of chorismate metabolism; superpathway of ubiquinol-8 biosynthesis (prokaryotic); ubiquinol-8 biosynthesis (prokaryotic)
GO function: 2-octaprenyl-6-methoxyphenol hydroxylase activity (IMP); flavin adenine dinucleotide binding (IEA); oxidoreductase activity, acting on paired donors, with incorporation or reduction of molecular oxygen, NAD(P)H as one donor, and incorporation of one atom of oxygen (IEA)
GO process: response to light stimulus (IMP); response to oxidative stress (IMP); ubiquinone biosynthetic process (IMP)
Domains: Aromatic-ring hydroxylase-like; Monooxygenase, FAD-binding; UbiH; Ubiquinone biosynthesis hydroxylase, UbiH/UbiF/UbiI/COQ6; Ubiquinone biosynthesis hydroxylase, UbiH/UbiF/VisC/COQ6, conserved site